# peptidase
Organism: Homo sapiens
Source: GO Intercell, mainclass

Members (854):
- 113, 2, A0A6Q8PH20, A0AAG2SWI5, A2M, A2ML1, ABCA2, ACE, ACE2, ACR, ACTMAP, ADAM10, ADAM11, ADAM12, ADAM15, ADAM17, ADAM18, ADAM19, ADAM2, ADAM20, ADAM21, ADAM22, ADAM23, ADAM28, ADAM29, ADAM30, ADAM32, ADAM33, ADAM7, ADAM8, ADAM9, ADAMDEC1, ADAMTS1, ADAMTS10, ADAMTS12, ADAMTS13, ADAMTS14, ADAMTS15, ADAMTS16, ADAMTS17, ADAMTS18, ADAMTS19, ADAMTS2, ADAMTS20, ADAMTS3, ADAMTS4, ADAMTS5, ADAMTS6, ADAMTS7, ADAMTS8
- ADAMTS9, ADAMTSL2, ADGB, ADGRG6, ADRM1, AEBP1, AFG3L2, AGA, AGBL1, AGBL2, AGBL3, AGBL4, AGBL5, AGT, AGTPBP1, AHSG, AIM2, ALG13, AMBP, AMZ1, AMZ2, ANOS1, ANPEP, ANXA2, AOPEP, APAF1, APEH, APH1A, APH1B, APLP2, APP, ASPRV1, ASRGL1, ASTL, ATG4A, ATG4B, ATG4C, ATG4D, ATP23, ATP2A3, ATXN3, ATXN3L, AZU1, BACE1, BACE2, BAD, BAP1, BCL2L13, BEX3, BIN1
- BIRC5, BIRC6, BIRC7, BIRC8, BLMH, BMP1, BRCC3, BST2, C1R, C1RL, C1S, C2, C3, C3P1, C4A, C4B, C5, CAPN1, CAPN10, CAPN11, CAPN12, CAPN13, CAPN14, CAPN15, CAPN2, CAPN3, CAPN5, CAPN6, CAPN7, CAPN8, CAPN9, CAPNS1, CAPNS2, CARD16, CARD17P, CARD18, CARD8, CASP1, CASP10, CASP12, CASP14, CASP2, CASP3, CASP4, CASP5, CASP6, CASP7, CASP8, CASP8AP2, CASP9
- CAST, CAV1, CD109, CELA1, CELA2A, CELA2B, CELA3A, CELA3B, CFAP44, CFB, CFD, CFI, CFLAR, CHMP1A, CIROP, CLCA1, CLCA2, CLCA4, CLPP, CLPX, CMA1, CNDP1, CNDP2, COL28A1, COL4A3, COL6A3, COL7A1, COPS4, COPS5, COPS6, CORIN, CPA1, CPA2, CPA3, CPA4, CPA5, CPA6, CPAMD8, CPB1, CPB2, CPD, CPE, CPM, CPN1, CPNE1, CPO, CPQ, CPS1, CPVL, CPXM1
- CPXM2, CPZ, CR1, CRB2, CRIM1, CSN2, CST1, CST11, CST2, CST3, CST4, CST5, CST6, CST7, CST8, CST9, CST9L, CST9LP1, CSTA, CSTB, CSTL1, CTRB1, CTRB2, CTRC, CTRL, CTSA, CTSB, CTSC, CTSD, CTSE, CTSF, CTSG, CTSH, CTSK, CTSL, CTSO, CTSS, CTSV, CTSW, CTSZ, CYLD, DAG1, DCD, DDI1, DDI2, DESI1, DESI2, DHH, DMWD, DNPEP
- DPEP1, DPEP2, DPEP3, DPP10, DPP3, DPP4, DPP6, DPP7, DPP8, DPP9, EBAG9, ECE1, ECE2, ECEL1, ECM1, EEF1AKMT4-ECE2, EIF3F, EIF3H, ELANE, ENDOU, ENPEP, EPPIN, ERAP1, ERAP2, ERMP1, ERVK-9, ESPL1, F10, F11, F12, F2, F3, F7, F9, FAM111A, FAM111B, FAP, FBLN1, FETUB, FN1, FOLH1, FOLH1B, FURIN, GAPDH, GBP2, GBP5, GGH, GGT1, GGT2P, GGT3P
- GGT5, GGT6, GGT7, GGTLC1, GGTLC2, GGTLC3, GPAA1, GPC3, GRN, GZMA, GZMB, GZMH, GZMK, GZMM, HABP2, HERV-K104, HERVK, HGF, HGFAC, HINT1, HM13, HMCES, HMSD, HP, HPN, HPR, HRG, HSPD1, HTRA1, HTRA2, HTRA3, HTRA4, IDE, IHH, IMMP1L, IMMP2L, ITIH1, ITIH2, ITIH3, ITIH4, ITIH5, ITIH6, JMJD7, JOSD1, JOSD2, KDM8, KEL, KLK1, KLK10, KLK11
- KLK12, KLK13, KLK14, KLK15, KLK2, KLK3, KLK4, KLK5, KLK6, KLK7, KLK8, KLK9, KLKB1, KNG1, KY, LACTB, LAP3, LCN1, LGMN, LMLN, LNPEP, LONP1, LONP2, LPA, LTA4H, LTF, LVRN, LXN, MAL, MALT1, MANSC4, MAPK12, MASP1, MASP2, MATCAP1, MATCAP2, MBP, MBTPS1, MBTPS2, MEP1A, MEP1B, METAP1, METAP1D, METAP2, MINDY1, MINDY2, MINDY3, MINDY4, MINDY4B, MIPEP
- MME, MMEL1, MMP1, MMP10, MMP11, MMP12, MMP13, MMP14, MMP15, MMP16, MMP17, MMP19, MMP2, MMP20, MMP21, MMP23B, MMP24, MMP25, MMP26, MMP27, MMP28, MMP3, MMP7, MMP8, MMP9, MPND, MST1, MST1L, MYRF, MYSM1, NAALAD2, NAALADL1, NAIP, NAPSA, NCSTN, NDUFA13, NGF, NKX3-1, NLN, NLRC4, NLRP1, NLRP12, NLRP3, NLRP7, NOD1, NPEPL1, NPEPPS, NPEPPSL1, NRDC, NRIP2
- NRIP3, NUDT16, NUP98, OMA1, OPRPN, OTUB1, OTUB2, OTUD1, OTUD3, OTUD4, OTUD5, OTUD6A, OTUD6B, OTUD7A, OTUD7B, OTULIN, OTULINL, OVCH1, OVCH2, OVOS1, PAN2, PAPLN, PAPPA, PAPPA2, PARK7, PARL, PCOLCE, PCOLCE2, PCSK1, PCSK1N, PCSK2, PCSK4, PCSK5, PCSK6, PCSK7, PCSK9, PDIA3, PEBP1, PEPD, PGA3, PGA4, PGA5, PGC, PGPEP1, PGPEP1L, PHEX, PI15, PI16, PI3, PIDD1
- PIGK, PIGU, PIK3IP1, PINK1, PIP, PITRM1, PLAT, PLAU, PLBD1, PLG, PM20D1, PM20D2, PMPCA, PMPCB, PRCP, PRELID1, PREP, PREPL, PRNP, PROC, PROS1, PROZ, PRPF8, PRRG1, PRRG2, PRRG3, PRRG4, PRSS1, PRSS12, PRSS16, PRSS2, PRSS21, PRSS22, PRSS23, PRSS27, PRSS29P, PRSS3, PRSS33, PRSS36, PRSS37, PRSS38, PRSS3P2, PRSS41, PRSS42P, PRSS45P, PRSS46P, PRSS47P, PRSS48, PRSS50, PRSS51
- PRSS53, PRSS54, PRSS55, PRSS56, PRSS57, PRSS58, PRSS8, PRTN3, PSEN1, PSEN2, PSENEN, PSMA6, PSMB10, PSMB11, PSMB5, PSMB6, PSMB7, PSMB8, PSMB9, PSMD14, PSMD7, PSME1, PSME2, PSME3, PSME4, PSMF1, PTTG1, PYCARD, PZP, Q3C1V9, R3HDML, RACK1, RARRES1, RBP3, RCE1, RCN3, RECK, RELN, REN, RENBP, RHBDD1, RHBDD2, RHBDD3, RHBDF1, RHBDF2, RHBDL1, RHBDL2, RHBDL3, RNPEP, RNPEPL1
- ROCK2, SCPEP1, SCRN1, SCRN2, SCRN3, SEC11A, SEC11B, SEC11C, SEMG1, SEMG2, SENP1, SENP2, SENP3, SENP5, SENP6, SENP7, SENP8, SERPINA1, SERPINA10, SERPINA11, SERPINA12, SERPINA13P, SERPINA2, SERPINA3, SERPINA4, SERPINA5, SERPINA6, SERPINA7, SERPINA9, SERPINB1, SERPINB10, SERPINB11, SERPINB12, SERPINB13, SERPINB2, SERPINB3, SERPINB4, SERPINB5, SERPINB6, SERPINB7, SERPINB8, SERPINB9, SERPINC1, SERPIND1, SERPINE1, SERPINE2, SERPINE3, SERPINF1, SERPINF2, SERPING1
- SERPINH1, SERPINI1, SERPINI2, SFRP1, SFRP2, SHH, SIMC1, SLCO1B3, SLCO1B3-SLCO1B7, SLCO1B7, SLPI, SMR3A, SMR3B, SNCA, SORL1, SPG7, SPINK1, SPINK13, SPINK14, SPINK2, SPINK4, SPINK5, SPINK6, SPINK7, SPINK8, SPINK9, SPINT1, SPINT2, SPINT3, SPINT4, SPOCK1, SPOCK2, SPOCK3, SPP2, SPPL2A, SPPL2B, SPPL2C, SPPL3, SPRTN, SSPOP, ST14, ST20, STAMBP, STAMBPL1, SVBP, TANK, TASP1, TFPI, TFPI2, TGFB1
- TGM2, THBS1, THOP1, TIFAB, TIMM50, TIMP1, TIMP2, TIMP3, TIMP4, TINAG, TINAGL1, TLL1, TLL2, TMEM59, TMPRSS11A, TMPRSS11B, TMPRSS11D, TMPRSS11E, TMPRSS11F, TMPRSS12, TMPRSS13, TMPRSS15, TMPRSS2, TMPRSS3, TMPRSS4, TMPRSS5, TMPRSS6, TMPRSS7, TMPRSS9, TNFAIP3, TPP1, TPP2, TPSAB1, TPSB2, TPSD1, TPSG1, TRABD2A, TRABD2B, TRHDE, TYSND1, UBAC2, UCHL1, UCHL3, UCHL5, UFD1, UFSP1, UFSP2, UMODL1, UNC5CL, UQCRC2
- USP1, USP10, USP11, USP12, USP13, USP14, USP15, USP16, USP17L1, USP17L10, USP17L11, USP17L12, USP17L13, USP17L15, USP17L17, USP17L18, USP17L19, USP17L2, USP17L20, USP17L21, USP17L22, USP17L23, USP17L24, USP17L3, USP17L4, USP17L5, USP17L6P, USP17L7, USP17L8, USP18, USP19, USP2, USP20, USP21, USP22, USP24, USP25, USP26, USP27X, USP28, USP29, USP3, USP30, USP31, USP32, USP33, USP34, USP35, USP36, USP37
- USP38, USP39, USP4, USP40, USP42, USP43, USP44, USP45, USP46, USP47, USP48, USP49, USP5, USP50, USP51, USP53, USP54, USP6, USP7, USP8, USP9X, USP9Y, USPL1, VASH1, VASH2, VCP, VCPIP1, VSIR, WDR20, WDR48, WFDC1, WFDC10A, WFDC10B, WFDC11, WFDC12, WFDC13, WFDC2, WFDC3, WFDC5, WFDC8, WFDC9, WFIKKN1, WFIKKN2, XIAP, XPNPEP1, XPNPEP2, XPNPEP3, YBEY, YME1L1, YOD1
- ZC3H12A, ZMPSTE24, ZRANB1, ZUP1